SAMTOR: pathway-derived functional interactions
Reactome functional interaction network. Organism: Homo sapiens.

SAMTOR acts on [activation] ATP6V0B, ATP6V0C, ATP6V0D1, ATP6V0D2, ATP6V0E1, ATP6V0E2, ATP6V1A, ATP6V1B1, ATP6V1B2, ATP6V1C1, ATP6V1C2, ATP6V1D, ATP6V1E1, ATP6V1E2, ATP6V1F, ATP6V1G1, ATP6V1G2, ATP6V1G3, ATP6V1H, LAMTOR1, LAMTOR2, LAMTOR3, LAMTOR4, LAMTOR5, MLST8, MTOR, RHEB, RPTOR, RRAGA, RRAGB, RRAGC, RRAGD, TCIRG1.
SAMTOR is functionally linked, without direction, to [same reaction] CASTOR1, CASTOR2, SESN1, SESN2.
SAMTOR is inhibited by (-) [inhibition, same complex] DEPDC5, ITFG2, KICS2, KPTN, NPRL2, NPRL3, SZT2.
SAMTOR is inhibited by (-) [inhibition] MIOS, SEC13, SEH1L, WDR24, WDR59.